Evolution and Dynamics of Regulatory Architectures Controlling Polymyxin B Resistance in Enteric Bacteria
Evolution and Dynamics of Regulatory Architectures Controlling Polymyxin B Resistance in Enteric Bacteria. Alexander Y. Mitrophanov, et al. PLoS Genet. 2008 Oct;4(10):e1000233. PMC2565834, F1

Also shown is a schematic of the feedforward loop architecture. (A) The connector-mediated pathway activating the pbgP operon in S. enterica. Transcription of pbgP is promoted during growth in low Mg2+ via the PhoP/PhoQ system, PmrD protein and the PmrA/PmrB system; in the presence of Fe3+, it is promoted via the PmrA/PmrB system independently of PhoP/PhoQ and PmrD. The PmrA protein represses transcription of the pmrD gene. (B) The direct activation pathway promoting pbgP transcription in Y. pestis. Transcription of the pbgP gene is promoted during growth in low Mg2+ directly via the PhoP/PhoQ system, and in the presence of Fe3+ directly via the PmrA/PmrB system. The pmrD gene is absent from the Y. pestis genome (). (C) The feedforward connector loop activating pbgP in K. pneumoniae. Transcription of the pbgP gene is promoted during growth in low Mg2+ via the PhoP/PhoQ system, the PmrD protein and the PmrA/PmrB system, as well as directly by the PhoP protein binding to the pbgP promoter. In the presence of Fe3+, transcription is activated directly by the PmrA/PmrB system, independently of PmrD and PhoP/PhoQ. (D) The feedforward loop. A transcriptional regulator X controls gene z both directly and indirectly, via an additional transcriptional regulator Y that activates gene z.
